EC 1.14.13.64: 4-hydroxybenzoate 1-hydroxylase (BRENDA)
Synonyms: 4-hydroxybenzoate 1-hydroxylase (decarboxylating), 4-hydroxybenzoate 1-monooxygenase, MNX1, Mnx1p, Oxygenase, 4-hydroxybenzoate 1-mono
KEGG pathways: Benzoate degradation; Microbial metabolism in diverse environments

van Berkel, W.J.H.; Eppink, M.H.M.; Middelhoven, W.J.; Vervoort, J.; Rietjens, I.M.C.M. Catabolism of 4-hydroxybenzoate in Candida parapsilosis proceeds through initial oxidative decarboxylation by a FAD-dependent 4-hydroxybenzoate 1-hydroxylase (1994), FEMS Microbiol. Lett., 121, 207-216.
Organisms: Candida parapsilosis, Candida parapsilosis CBS604
Natural substrates and products: 4-Hydroxybenzoate + NAD(P)H + O2 -> ? (initial reaction of the catabolism of 4-hydroxybenzoate) [Candida parapsilosis, Candida parapsilosis CBS604]
Substrates and products: 4-Hydroxybenzoate + NADH + O2 -> 1,4-Dihydroxybenzene + NAD+ + CO2 [Candida parapsilosis, Candida parapsilosis CBS604]; 4-Hydroxybenzoate + NADPH + O2 -> 1,4-Dihydroxybenzene + NADP+ + CO2 [Candida parapsilosis, Candida parapsilosis CBS604]
Cofactors: FAD (required) [Candida parapsilosis]; NADH (NADH is preferred to NADPH) [Candida parapsilosis]; NADPH (NADH is preferred to NADPH) [Candida parapsilosis]
KM: 0.004 mM for 2,6-Difluoro-4-hydroxybenzoate (3-chloro-4-hydroxybenzoate) [Candida parapsilosis]; 0.005 mM for 2,5-Difluoro-4-hydroxybenzoate (3,5-difluoro-4-hydroxybenzoate) [Candida parapsilosis]

Eppink, M.H.M.; Boeren, S.A.; Vervoort, J.; van Berkel, W.J.H. Purification and properties of 4-hydroxybenzoate 1-hydroxylase (decarboxylating), a novel flavin adenine dinucleotide-dependent monooxygenase from Candida parapsilosis CBS604 (1997), J. Bacteriol., 179, 6680-6687.
Organisms: Candida parapsilosis, Candida parapsilosis CBS604
Natural substrates and products: 4-Hydroxybenzoate + NAD(P)H + O2 -> ? (the enzyme is induced when the yeast is grown on either 4-hydroxybenzoate, 2,3-dihydroxybenzoate, or 3,4-dihydroxybenzoate as the sole carbon source) [Candida parapsilosis]
Substrates and products: 2,3,5,6-Tetrafluoro-4-hydroxybenzoate + NADH + O2 -> ? [Candida parapsilosis]; 2,3,5,6-Tetrafluoro-4-hydroxybenzoate + NADPH + O2 -> ? [Candida parapsilosis]; 2,4-Dihydroxybenzoate + NADH + O2 -> 1,2,4-Trihydroxybenzene + NAD+ + CO2 [Candida parapsilosis, Candida parapsilosis CBS604]; 2,4-dihydroxybenzoate + NADPH + O2 -> 1,2,4-trihydroxybenzene + NADP+ + CO2 [Candida parapsilosis]; 2,5-Difluoro-4-hydroxybenzoate + NADH + O2 -> ? [Candida parapsilosis]; 2,5-Difluoro-4-hydroxybenzoate + NADPH + O2 -> ? [Candida parapsilosis]; 2,6-Difluoro-4-hydroxybenzoate + NADH + O2 -> ? [Candida parapsilosis]; 2,6-Difluoro-4-hydroxybenzoate + NADPH + O2 -> ? [Candida parapsilosis]; 2-chloro-4-hydroxybenzoate + NADH + O2 -> ? [Candida parapsilosis, Candida parapsilosis CBS604]; 2-Chloro-4-hydroxybenzoate + NADPH + O2 -> ? [Candida parapsilosis]; 2-fluoro-4-hydroxybenzoate + NADH + O2 -> 2-fluoro-1,4-dihydroxybenzene + NAD+ + CO2 [Candida parapsilosis, Candida parapsilosis CBS604]; 2-fluoro-4-hydroxybenzoate + NADPH + O2 -> 2-fluoro-1,4-dihydroxybenzene + NADP+ + CO2 [Candida parapsilosis]; 3,4-Dihydroxybenzoate + NADH + O2 -> 1,2,4-Trihydroxybenzene + NAD+ + CO2 [Candida parapsilosis]; 3,4-Dihydroxybenzoate + NADPH + O2 -> 1,2,4-Trihydroxybenzene + NADP+ + CO2 [Candida parapsilosis]; 3,5-Difluoro-4-hydroxybenzoate + NADH + O2 -> ? [Candida parapsilosis]; 3,5-Difluoro-4-hydroxybenzoate + NADPH + O2 -> ? [Candida parapsilosis]; 3-Amino-4-hydroxybenzoate + NADH + O2 -> ? [Candida parapsilosis]; 3-Amino-4-hydroxybenzoate + NADPH + O2 -> ? [Candida parapsilosis]; 3-Chloro-4-hydroxybenzoate + NADH + O2 -> ? [Candida parapsilosis]; 3-Chloro-4-hydroxybenzoate + NADPH + O2 -> ? [Candida parapsilosis]; 3-Fluoro-4-hydroxybenzoate + NADH + O2 -> ? [Candida parapsilosis]; 3-Fluoro-4-hydroxybenzoate + NADPH + O2 -> ? [Candida parapsilosis]; 4-Hydroxy-3-methoxybenzoate + NADH + O2 -> ? [Candida parapsilosis]; 4-Hydroxy-3-methoxybenzoate + NADPH + O2 -> ? [Candida parapsilosis]; 4-Hydroxy-3-nitrobenzoate + NADH + O2 -> ? [Candida parapsilosis]; 4-Hydroxy-3-nitrobenzoate + NADPH + O2 -> ? [Candida parapsilosis]; 4-Hydroxybenzoate + NADH + O2 -> 1,4-Dihydroxybenzene + NAD+ + CO2 (NADH is the preferred electron donor) [Candida parapsilosis, Candida parapsilosis CBS604]; 4-Hydroxybenzoate + NADPH + O2 -> 1,4-Dihydroxybenzene + NADP+ + CO2 (NADH is the preferred electron donor) [Candida parapsilosis, Candida parapsilosis CBS604]
Cofactors: FAD (contains FAD as weakly bound cofactor) [Candida parapsilosis]; FAD (Km: 0.0015 mM) [Candida parapsilosis]
Inhibitors (-): 3,5-Dichloro-4-hydroxybenzoate [Candida parapsilosis]; 4-Hydroxy-3,5-dinitrobenzoate [Candida parapsilosis]; 4-Hydroxyisophthalate [Candida parapsilosis]
KM: 0.004 mM for 2,6-Difluoro-4-hydroxybenzoate [Candida parapsilosis]; 0.005 mM for 2,5-Difluoro-4-hydroxybenzoate [Candida parapsilosis]; 0.007 mM for 2,4-Dihydroxybenzoate [Candida parapsilosis]; 0.008 mM for 3-Fluoro-4-hydroxybenzoate [Candida parapsilosis]; 0.009 mM for 3,4-dihydroxybenzoate [Candida parapsilosis]; 0.01 mM for 4-hydroxybenzoate [Candida parapsilosis]; 0.013 mM for 3-amino-4-hydroxybenzoate (4-hydroxy-3-nitrobenzoate) [Candida parapsilosis]; 0.018 mM for 2-Fluoro-4-hydroxybenzoate [Candida parapsilosis]; 0.019 mM for NADH [Candida parapsilosis]; 0.025 mM for 2-Chloro-4-hydroxybenzoate [Candida parapsilosis]; 0.03 mM for 2,3,5,6-Tetrafluoro-4-hydroxybenzoate [Candida parapsilosis]; 0.125 mM for 4-hydroxy-3-methoxybenzoate [Candida parapsilosis]; 0.169 mM for NADPH [Candida parapsilosis]
kcat: 6.5 s-1 for 3,5-Difluoro-4-hydroxybenzoate [Candida parapsilosis]; 7.5 s-1 for 2,3,5,6-Tetrafluoro-4-hydroxybenzoate [Candida parapsilosis]; 8.3 s-1 for 3-amino-4-hydroxybenzoate [Candida parapsilosis]; 8.5 s-1 for 2,6-Difluoro-4-hydroxybenzoate [Candida parapsilosis]; 9.6 s-1 for 2-Chloro-4-hydroxybenzoate [Candida parapsilosis]; 10 s-1 for 4-hydroxybenzoate [Candida parapsilosis]; 11.8 s-1 for 4-hydroxy-3-methoxybenzoate [Candida parapsilosis]; 12 s-1 for 2,5-Difluoro-4-hydroxybenzoate [Candida parapsilosis]; 14 s-1 for 2-Fluoro-4-hydroxybenzoate [Candida parapsilosis]; 16.8 s-1 for 3,4-dihydroxybenzoate [Candida parapsilosis]; 17 s-1 for 3-Chloro-4-hydroxybenzoate [Candida parapsilosis]; 18.1 s-1 for 3-Fluoro-4-hydroxybenzoate [Candida parapsilosis]; 19.8 s-1 for 2,4-Dihydroxybenzoate [Candida parapsilosis]; 19.8 s-1 for 4-Hydroxy-3-nitrobenzoate [Candida parapsilosis]
Specific activity: 12 µmol/min/mg [Candida parapsilosis]
Subunits: monomer (1 * 52000, SDS-PAGE) [Candida parapsilosis]
Molecular weight: 49000 Da (gel filtration) [Candida parapsilosis]; 52000 Da (1 * 52000, SDS-PAGE) [Candida parapsilosis]
pH optimum: 8 [Candida parapsilosis]
Temperature optimum: 37 °C [Candida parapsilosis]

Moonen, M.J.H.; Fraaije, M.W.; Rietjens, I.M.C.M.; Laane, C.; Van Berkel, W.J.H. Flavoenzyme-catalyzed oxygenations and oxidations of phenolic compounds (2002), Adv. Synth. Catal., 344, 1023-1035.
Organisms: Candida parapsilosis, Candida parapsilosis CBS604
Protein: CBS604 [Candida parapsilosis, Candida parapsilosis CBS604]
Natural substrates and products: the enzyme is induced when yeast is grown on either 4-hydroxybenzoate, 2,4-dihydroxybenzoate or 3,4-dihydroxybenzoate as the sole carbon source [Candida parapsilosis, Candida parapsilosis CBS604]
Substrates and products: 4-hydroxy-3-nitrobenzoate + NAD(P)H + O2 -> 2-nitrobenzene-1,4-diol + NAD(P)+ + CO2 [Candida parapsilosis, Candida parapsilosis CBS604]; 4-hydroxybenzoate + NADH + O2 -> hydroquinone + NAD+ + CO2 (the enzyme prefers NADH over NADPH as electron donor) [Candida parapsilosis, Candida parapsilosis CBS604]; 4-hydroxybenzoate + NADPH + O2 -> hydroquinone + NADP+ + CO2 (the enzyme prefers NADH over NADPH as electron donor) [Candida parapsilosis, Candida parapsilosis CBS604]; the phenolate form of the substrates is important for catalysis and the substrate hydroxylation involvesthe electrophilic attack of the putative flavin hydroperoxide at the C1-atom of the aromatic ring [Candida parapsilosis, Candida parapsilosis CBS604]; tetrafluoro-4-hydroxybenzoate + NAD(P)H + O2 -> 2,3,5,6-tetrafluorohydroquinone + NAD(P)+ + CO2 [Candida parapsilosis]
Cofactors: FAD (dependent on) [Candida parapsilosis]; NADH (the enzyme prefers NADH over NADPH as electron donor) [Candida parapsilosis]; NADPH (the enzyme prefers NADH over NADPH as electron donor) [Candida parapsilosis]
Inhibitors (-): 3,5-Dichloro-4-hydroxybenzoate [Candida parapsilosis]; 4-Hydroxy-3,5-dinitrobenzoate [Candida parapsilosis]; 4-Hydroxyisophthalate [Candida parapsilosis]; Cl- [Candida parapsilosis]
Subunits: monomer (1 * 50000) [Candida parapsilosis]
Molecular weight: 50000 Da [Candida parapsilosis]
pH optimum: 8 [Candida parapsilosis]

Holesova, Z.; Jakubkova, M.; Zavadiakova, I.; Zeman, I.; Tomaska, L.; Nosek, J. Gentisate and 3-oxoadipate pathways in the yeast Candida parapsilosis: identification and functional analysis of the genes coding for 3-hydroxybenzoate 6-hydroxylase and 4-hydroxybenzoate 1-hydroxylase (2011), Microbiology, 157, 2152-2163.
Organisms: Candida parapsilosis, Candida parapsilosis CDU1
Natural substrates and products: 2,4-dihydroxybenzoate + NAD(P)H + H+ + O2 -> benzene-1,2,4-triol + NAD(P)+ + H2O + CO2 [Candida parapsilosis, Candida parapsilosis CDU1]; 3,4-dihydroxybenzoate + NAD(P)H + H+ + O2 -> benzene-1,2,4-triol + NAD(P)+ + H2O + CO2 [Candida parapsilosis, Candida parapsilosis CDU1]; 4-hydroxybenzoate + NAD(P)H + H+ + O2 -> hydroquinone + NAD(P)+ + H2O + CO2 [Candida parapsilosis, Candida parapsilosis CDU1]; protocatechuate + NAD(P)H + H+ + O2 -> ? [Candida parapsilosis, Candida parapsilosis CDU1]
Cofactors: flavin [Candida parapsilosis]; NADH [Candida parapsilosis]; NADPH [Candida parapsilosis]
Function: physiological function (overexpression of the enzyme increases the tolerance of Candida parapsilosis cells to the antifungal drug terbinafine) [Candida parapsilosis]
Localisation: cytosol [Candida parapsilosis]
Subunits: x * 50000, SDS-PAGE [Candida parapsilosis]; x * 52600, calculated from amino acid sequence [Candida parapsilosis]
Molecular weight: 50000 Da (x * 50000, SDS-PAGE) [Candida parapsilosis]; 52600 Da (x * 52600, calculated from amino acid sequence) [Candida parapsilosis]
Names used: MNX1 [Candida parapsilosis]; Mnx1p [Candida parapsilosis]

Shen, X.; Wang, J.; Wang, J.; Chen, Z.; Yuan, Q.; Yan, Y. High-level de novo biosynthesis of arbutin in engineered Escherichia coli (2017), Metab. Eng., 42, 52-58 .
Organisms: Candida parapsilosis, Candida parapsilosis CBS604
Protein: MNX1 (G8B709) [Candida parapsilosis, Candida parapsilosis CBS604]
Substrates and products: 4-hydroxybenzoate + NADH + 2 H+ + O2 -> hydroquinone + NAD+ + H2O + CO2 [Candida parapsilosis, Candida parapsilosis CBS604]
Cofactors: FAD (required) [Candida parapsilosis]
KM: 0.63 mM for 4-hydroxybenzoate (pH 7.5, 30°C) [Candida parapsilosis]; 0.63 mM for 4-hydroxybenzoate (pH 7.6, 30°C) [Candida parapsilosis]
kcat: 0.136 s-1 for 4-hydroxybenzoate (pH 7.5, 30°C) [Candida parapsilosis]; 0.136 s-1 for 4-hydroxybenzoate (pH 7.6, 30°C) [Candida parapsilosis]
kcat/KM: 0.22 mM-1 s-1 for 4-hydroxybenzoate (pH 7.5, 30°C) [Candida parapsilosis]; 0.22 mM-1 s-1 for 4-hydroxybenzoate (pH 7.6, 30°C) [Candida parapsilosis]
pH optimum: 7.4 (assay at) [Candida parapsilosis]; 7.6 (assay at) [Candida parapsilosis]
Temperature optimum: 30 °C (assay at) [Candida parapsilosis]
Cloning: a 4-hydroxybenzoate 1-hydroxylase gene from Candida parapsilosis CBS604 and a glucosyltransferase (arbutin synthase) gene from Rauvolfia serpentina are introduced into Escherichia coli lead to the production of 54.71 mg/l of arbutin from glucose [Candida parapsilosis]
Application: pharmacology (construction of a novel artificial pathway for arbutin biosynthesis in Escherichia colid. De novo biosynthesis of arbutin from simple carbon sources is established and a generalizable strategy for the biosynthesis of shikimate pathway derived chemicals is provided. Arbutin is a hydroquinone glucoside compound existing in various plants. It is widely used in pharmaceuticaland cosmetic industries owing to its well-known skin-lightening property as well as anti-oxidant, anti-microbial, and anti-inflammatory activities. A 4-hydroxybenzoate 1-hydroxylase gene from Candida parapsilosis CBS604 and a glucosyltransferase (arbutin synthase) gene from Rauvolfia serpentina are introduced into Escherichia coli lead to the production of 54.71 mg/l of arbutin from glucose. Further redirection of carbon flux into arbutin biosynthesis pathway by enhancing shikimate pathway genes enables production of 3.29 g/l arbutin, which is a 60-fold increase compared with the initial strain. Final optimization of glucose concentration added in the culture medium is able to further improve the titer of arbutin to 4.19 g/l in shake flasks experiments, which is around 77-fold higher than that of initial strain) [Candida parapsilosis]; synthesis (construction of a novel artificial pathway for arbutin biosynthesis in Escherichia colid. De novo biosynthesis of arbutin from simple carbon sources is established and a generalizable strategy for the biosynthesis of shikimate pathway derived chemicals is provided. Arbutin is a hydroquinone glucoside compound existing in various plants. It is widely used in pharmaceutical and cosmetic industries owing to its well-known skin-lightening property as well as anti-oxidant, anti-microbial, and anti-inflammatory activities. A 4-hydroxybenzoate 1-hydroxylase gene from Candida parapsilosis CBS604 and a glucosyltransferase (arbutin synthase) gene from Rauvolfia serpentina are introduced into Escherichia coli lead to the production of 54.71 mg/l of arbutin from glucose. Further redirection of carbon flux into arbutin biosynthesis pathway by enhancing shikimate pathway genes enables production of 3.29 g/l arbutin, which is a 60-fold increase compared with the initial strain. Final optimization of glucose concentration added in the culture medium is able to further improve the titer of arbutin to 4.19 g/l in shake flasks experiments, which is around 77-fold higher than that of initial strain) [Candida parapsilosis]; synthesis (an artificial pathway is established in Escherichia coli for high-level production of arbutin from simple carbon sources in Escherichia coli for high-level production of arbutin from simple carbon sources. Introduction of the genes for 4-hydroxybenzoate 1-hydroxylase from Candida parapsilosis CBS604 and hydroquinone glucosyltransferase from Rauvolfia serpentina into Escherichia coli leads to the production of 54.71 mg/l of arbutin from glucose. Further redirection of carbon flux into arbutin biosynthesis pathway by enhancing shikimate pathway genes enables production of 3.29 g/l arbutin. Final optimization of glucose concentration added in the culture medium is able to further improve the titer of arbutin to 4.19 g/l in shake flasks experiments) [Candida parapsilosis]
Names used: 4-hydroxybenzoate 1-hydroxylase [Candida parapsilosis]; MNX1 [Candida parapsilosis]

Westphal, A.H.; Tischler, D.; van Berkel, W.J.H. Natural diversity of FAD-dependent 4-hydroxybenzoate hydroxylases (2021), Arch. Biochem. Biophys., 702, 108820 .
Organisms: Candida parapsilosis, Candida parapsilosis CBS604
Reaction and mechanism: 4-hydroxybenzoate + NAD(P)H + H+ + O2 = hydroquinone + NAD(P)+ + H2O + CO2 (the conversion of 4-HB involves an ipso-attack of the electrophilic flavin C4a-hydroperoxide at the C1-atom of the activated substrate, resulting in a tetrahedral benzoquinone species and subsequent release of the carboxyl side chain. It cannot be excluded that His230 activates 4-HB in 4HB1H for ipso-attack by the flavin C4a-hydroperoxide. Furthermore, it can also not be ruled out that the substrate of 4HB1H binds in a flipped orientation with the 4-hydroxyl moiety pointing towards the side chains of Tyr116 and His118) [Candida parapsilosis]
Natural substrates and products: 4-hydroxybenzoate + NADH + 2 H+ + O2 -> hydroquinone + NAD+ + H2O + CO2 [Candida parapsilosis, Candida parapsilosis CBS604]
Substrates and products: 4HB1H catalyzes an oxidative decarboxylation reaction. 4HB1H is active with a wide range of 4-hydroxybenzoate (4-HB) derivatives. 4HB1H can also be induced by protocatechuate (PCA) and convert this compound directly into the central intermediate HHQ [Candida parapsilosis, Candida parapsilosis CBS604]; protocatechuate + NADH + 2 H+ + O2 -> hydroquinone + NAD+ + H2O + CO2 [Candida parapsilosis, Candida parapsilosis CBS604]; vanillate + NADH + 2 H+ + O2 -> 3-methoxy-1,4-dihydroxybenzene + NAD+ + H2O + CO2 [Candida parapsilosis, Candida parapsilosis CBS604]
Cofactors: FAD (addition of FAD is essential to achieve optimal turnover) [Candida parapsilosis]; 4HB1H does not contain a lipid cofactor [Candida parapsilosis]; NADH (highly preferred cofactor) [Candida parapsilosis]
KM: 0.01 mM for 4-hydroxybenzoate (recombinant enzyme, pH 7.6, 25°C) [Candida parapsilosis]
kcat: 10 s-1 for 4-hydroxybenzoate (recombinant enzyme, pH 7.6, 25°C) [Candida parapsilosis]
kcat/KM: 1000 mM-1 s-1 for 4-hydroxybenzoate (recombinant enzyme, pH 7.6, 25°C) [Candida parapsilosis]
Specific activity: 14 µmol/min/mg (purified recombinant enzyme, pH 7.6, 25°C, substrates 4-hydroxybenzoate and NADH) [Candida parapsilosis]
Function: evolution (phylogenetic analysis of FAD-dependent 4-hydroxybenzoate hydroxylases and 3-hydroxybenzoate 4-hydroxylase, phylogenetic analysis and tree, overview. Enzyme 4HB1H is only present in a small group of Saccharomycetes. Many FAD-binding proteins with unknown function in pezizomycetes and agaricomycetes have structural features in common with 4HB1H, but lack its C-terminal tail. 4HB1H belongs to a subgroup of structurally related group A FPMOs that catalyze para-hydroxylation reactions) [Candida parapsilosis]; metabolism (the enzyme is important in lignin degradation. The conversion of 4-hydroxybenzoate (4-HB) involves an ipso-attack of the electrophilic flavin C4a-hydroperoxide at the C1-atom of the activated substrate, resulting in a tetrahedral benzoquinone species and subsequent release of the carboxyl side chain. The second step of the catabolism of 4-HB in Candida parapsilosis catalyzed by the homodimeric hydroquinone hydroxylase, HQH) [Candida parapsilosis]; structure comparisons and protein homology modelling, generation of a model of Candida parapsilosis Cp_HQH and models for Cp_4HB1H, Fusarium oxysporum Fo_4HB1H-like, and Boreostereum vibrans Bv_VibMO1 using Cutaneotrichosporon cutaneum Tc_PHHY (PDB ID 1pn0), Rhodococcus jostii Rj_3HB6H (PDB ID 4bk1) and Pseudomonas putida Pp_SALH (PDB ID 5evy) as template structures, overview [Candida parapsilosis]; physiological function (4-hydroxybenzoate 1-hydroxylase (4HB1H) from yeast catalyzes an oxidative decarboxylation reaction and is structurally similar to 3-hydroxybenzoate 6-hydroxylase (3HB6H), salicylate hydroxylase (SALH) and 6-hydroxynicotinate 3-monooxygenase (6HNMO). Genome mining suggests that the 4HB1H activity is widespread in the fungal kingdom and might be responsible for the oxidative decarboxylation of vanillate, an import intermediate in lignin degradation) [Candida parapsilosis]
Post-translational modification: 4HB1H does not contain a lipid cofactor [Candida parapsilosis]
Subunits: monomer [Candida parapsilosis]
pH optimum: 7.6 [Candida parapsilosis]
Temperature optimum: 25 °C [Candida parapsilosis]
Cloning: gene mnx1, sequence comparisons and phylogenetic analysis and tree, recombinant expression of C-terminally His-tagged enzyme in Escherichia coli strain TOP10 [Candida parapsilosis]
Purification: recombinant His-tagged enzyme from Escherichia coli strain TOP10 by nickel affinity chromatography, dialysis, ion exchange chromatography, and gel filtration [Candida parapsilosis]
Names used: 4-hydroxybenzoate 1-hydroxylase (decarboxylating) [Candida parapsilosis]; 4HB1H [Candida parapsilosis]; Cp_4HB1H [Candida parapsilosis]; FAD-dependent 4-hydroxybenzoate hydroxylase [Candida parapsilosis]; PHBH [Candida parapsilosis]; V1H [Candida parapsilosis]; vanillate 1-hydroxylase [Candida parapsilosis]

Shang, Y.; Wei, W.; Zhang, P.; Ye, B.C. Engineering Yarrowia lipolytica for enhanced production of arbutin (2020), J. Agric. Food Chem., 68, 1364-1372 .
Organisms: Yarrowia lipolytica
Natural substrates and products: 4-hydroxybenzoate + NAD(P)H + 2 H+ + O2 -> hydroquinone + NAD(P)+ + H2O + CO2
Cofactors: FAD; NAD(P)H
Variants: Yarrowia lipolytica is engineered for enhanced production of arbutin. To construct the arbutin synthetic pathway in Yarrowia lipolytica, three genes, chorismate pyruvate-lyase (UbiC), 4-hydroxybenzoate 1-hydroxylase (MNX1), and hydroquinone glucosyltransferase (AS), are codon-optimized and heterologously expressed in Yarrowia lipolytica strain polf (leucine and uracil auxotroph). To maximize arbutin production, seven arbutin-biosynthesis molecular targets are overexpressed, and individual strengthening of DHS1 and DHS2 leads to an 8.9 and 7.8fold improvement in arbutin yield, respectively. Through optimization, a maximum arbutin titer of 8.6 g/l is achieved using the finally engineered Yarrowia lipolytica strain po1f-At0 Improvement in arbutin yields by glucose feeding
Cloning: yes, gene mnx1, quantitative real-time PCR enzyme expression analysis, recombinant overexpression in Yarrowia lipolytica strain polf, coexpression with chorismate pyruvate-lyase (UbiC) and hydroquinone glucosyltransferase (AS)
Names used: MNX1